MNXR146584: Trehalose sulfotransferase

Reaction: adenosine 3',5'-bisphosphate + H(+) + 2-O-sulfo-alpha,alpha-trehalose = 3'-phosphoadenylyl sulfate + alpha,alpha-trehalose
Mass and charge balanced.
Compounds:
- adenosine 3',5'-bisphosphate (MNXM1103458; chebi:58343), C10H11N5O10P2, charge -4, SMILES NC1=NC=NC2=C1N=CN2[C@@H]1O[C@H](COP(=O)([O-])[O-])[C@@H](OP(=O)([O-])[O-])[C@H]1O
- H(+) (MNXM1; mnx:PROTON), H, charge 1, SMILES [H+]
- 2-O-sulfo-alpha,alpha-trehalose (MNXM40917; chebi:60091), C12H21O14S, charge -1, SMILES O=S(=O)([O-])O[C@H]1[C@@H](O[C@H]2O[C@H](CO)[C@@H](O)[C@H](O)[C@H]2O)O[C@H](CO)[C@@H](O)[C@@H]1O
- 3'-phosphoadenylyl sulfate (MNXM1104555; chebi:58339), C10H11N5O13P2S, charge -4, SMILES NC1=NC=NC2=C1N=CN2[C@@H]1O[C@H](COP(=O)([O-])OS(=O)(=O)[O-])[C@@H](OP(=O)([O-])[O-])[C@H]1O
- alpha,alpha-trehalose (MNXM1364185; chebi:16551), C12H22O11, charge 0, SMILES OC[C@H]1O[C@H](O[C@H]2O[C@H](CO)[C@@H](O)[C@H](O)[C@H]2O)[C@H](O)[C@@H](O)[C@@H]1O
EC numbers: 2.8.2.37 (trehalose 2-sulfotransferase); 2.8.2.8 ([heparan sulfate]-glucosamine N-sulfotransferase)

The same reaction in each source database:
- BiGG TRESULT (Trehalose sulfotransferase): H+ + Adenosine 3',5'-bisphosphate + Trehalose 2 sulfate = 3'-Phosphoadenylyl sulfate + Trehalose
- KEGG R10971 (3'-phosphoadenylyl-sulfate:alpha,alpha-trehalose 2-sulfotransferase): 3'-Phosphoadenylyl sulfate + alpha,alpha-Trehalose <=> Adenosine 3',5'-bisphosphate + 2-Sulfotrehalose
- MetaCyc RXN-15426: 3'-phosphoadenylyl-sulfate + alpha,alpha-trehalose => adenosine 3',5'-bisphosphate + 2-O-sulfo-alpha,alpha-trehalose + H+
- Rhea 41608: alpha,alpha-trehalose + 3'-phosphoadenylyl sulfate = 2-O-sulfo-alpha,alpha-trehalose + adenosine 3',5'-bisphosphate + H(+)
- SABIO-RK 13124: alpha,alpha-Trehalose + 3'-Phosphoadenylyl sulfate = Adenosine 3',5'-bisphosphate + Trehalose 2-sulfate
- ModelSEED rxn10671 (trehalose sulfotransferase; TRESULT): 3-phosphoadenylylsulfate + TRHL = Adenosine 3-5-bisphosphate + H+ + trehalose 2 sulfate
- ModelSEED rxn43470: 3-phosphoadenylylsulfate + TRHL = Adenosine 3-5-bisphosphate + H+ + 2-O-sulfo-alpha,alpha-trehalose
